ModelSEED biochemistry: EC 3.1.1 (part 2 of 4)

469 reactions.

RXN0-6725.p (rxn26452): H2O + L-1-PHOSPHATIDYL-ETHANOLAMINE <=> 2-LYSOPHOSPHATIDYLETHANOLAMINES + Fatty-Acids. EC 3.1.1.4; MetaCyc RXN0-6725; obsolete duplicate of rxn26450, rxn26451, rxn37817
Phospholipase A2 (rxn28077): H2O + Lecithin <=> Carboxylates + 1-Acylglycero-Phosphocholines. EC 3.1.1.4; also called Lecithinase A; Phosphatidase; Phosphatidolipase; Phosphatidylcholine 2-acylhydrolase; not balanced as written (CPDFORMERROR)
intracellular membrane-associated calcium-independent phospholipase A2 gamma (rxn28257): H2O + Lecithin <=> Linolenate + 1-Acylglycero-Phosphocholines. EC 3.1.1.4; not balanced as written (CPDFORMERROR)
Phosphatidase (rxn37693): H2O + Lecithin <=> 2-Lysophosphatidylcholines + Fatty-Acids. EC 3.1.1.4; MetaCyc PHOSPHOLIPASE-A2-RXN; also called Lecithinase A; Phosphatidolipase; Phosphatidylcholine 2-acylhydrolase; intracellular membrane-associated calcium-independent phospholipase A2 gamma; obsolete duplicate of rxn20588, rxn20589
RXN0-6725.d (rxn37817): H2O + L-1-PHOSPHATIDYL-ETHANOLAMINE <=> 2-LYSOPHOSPHATIDYLETHANOLAMINES + Fatty-Acids. EC 3.1.1.4; MetaCyc RXN0-6725; obsolete duplicate of rxn26450, rxn26451, rxn26452
PHOSPHOLIPASE-A2-RXN.n (rxn38262): H2O + Lecithin <=> Carboxylates + 1-Acylglycero-Phosphocholines. EC 3.1.1.4; also called Lecithinase A; Phosphatidase; Phosphatidolipase; Phosphatidylcholine 2-acylhydrolase; not balanced as written (CPDFORMERROR); obsolete duplicate of rxn28077
intracellular membrane-associated calcium-independent phospholipase A2 gamma (rxn38357): H2O + Lecithin <=> Linolenate + 1-Acylglycero-Phosphocholines. EC 3.1.1.4; not balanced as written (CPDFORMERROR); obsolete duplicate of rxn28257, rxn38358
intracellular membrane-associated calcium-independent phospholipase A2 gamma (rxn38358): H2O + Lecithin <=> Linolenate + 1-Acylglycero-Phosphocholines. EC 3.1.1.4; not balanced as written (CPDFORMERROR); obsolete duplicate of rxn28257, rxn38357
unnamed reaction (rxn41459): H2O + PLASMENYLCHOLINE <=> 1-Alkenylglycerophosphocholine + Fatty-Acids. EC 3.1.1.4; MetaCyc RXN-17736
R02744 (rxn01982): Carboxylic acid + Glycerophosphocholine <=> H2O + 3-Lysolecithin. EC 3.1.1.5; KEGG R02744
1-Acyl-sn-glycero-3-phosphocholine acylhydrolase (rxn01983): H2O + 2-Lysolecithin <=> Carboxylic acid + Glycerophosphocholine. EC 3.1.1.5; KEGG R02746, R07291; also called 2-lysophosphatidylcholine acylhydrolase
L-2-Lysophosphatidylethanolamine aldehydohydrolase (rxn02450): H2O + L-1-Lysophosphatidylethanolamine <=> Carboxylic acid + Glycerophosphoethanolamine. EC 3.1.1.5; KEGG R03417
1-(1-Alkenyl)-sn-glycero-3-phosphocholine acylhydrolase (rxn03102): H2O + 1-Alkenylglycerophosphocholine <=> H+ + Glycerophosphocholine + Alkenate. EC 3.1.1.5
phosphatidylcholine acylhydrolase (rxn05962): 2 H2O + Lecithin <=> 2 Carboxylic acid + Glycerophosphocholine. EC 3.1.1.5; KEGG R01309; also called 2-Lysophosphatidylcholine acylhydrolase
1-Acyl-sn-glycero-3-phosphoethanolamine aldehydohydrolase (rxn06375): H2O + L-2-Lysophosphatidylethanolamine <=> Carboxylic acid + Glycerophosphoethanolamine. EC 3.1.1.5; KEGG R03416
Lysophospholipase L1 (2-acylglycerophosphotidate, n-C12:0) (periplasm) (rxn08796): H2O + 1-dodecanoyl-sn-glycerol 3-phosphate => H+ + Glycerol-3-phosphate + ddca. EC 3.1.1.5; dG'0 -7.2 +/- 0.6 kcal/mol (eQuilibrator); BiGG LPLIPAL1A120pp; also called Lysophospholipase L1 (2-acylglycerophosphotidate, n-C12:0)
Lysophospholipase L1 (2-acylglycerophosphotidate, n-C14:0) (periplasm) (rxn08797): H2O + 1-tetradecanoyl-sn-glycerol 3-phosphate => H+ + Glycerol-3-phosphate + Myristic acid. EC 3.1.1.5; dG'0 -7.2 +/- 0.6 kcal/mol (eQuilibrator); BiGG LPLIPAL1A140pp; also called Lysophospholipase L1 (2-acylglycerophosphotidate, n-C14:0)
Lysophospholipase L1 (2-acylglycerophosphotidate, n-C14:1) (periplasm) (rxn08798): H2O + 1-tetradec-7-enoyl-sn-glycerol 3-phosphate <=> 2 H+ + Glycerol-3-phosphate + tetradecenoate. EC 3.1.1.5; BiGG LPLIPAL1A141pp; also called Lysophospholipase L1 (2-acylglycerophosphotidate, n-C14:1)
Lysophospholipase L1 (2-acylglycerophosphotidate, n-C16:0) (periplasm) (rxn08799): H2O + 1-hexadecanoyl-sn-glycerol 3-phosphate <=> 2 H+ + Glycerol-3-phosphate + Palmitate. EC 3.1.1.5; BiGG LPLIPAL1A160pp; also called Lysophospholipase L1 (2-acylglycerophosphotidate, n-C16:0)
Lysophospholipase L1 (2-acylglycerophosphotidate, n-C16:1) (periplasm) (rxn08800): H2O + 1-hexadec-9-enoyl-sn-glycerol 3-phosphate <=> 2 H+ + Glycerol-3-phosphate + hexadecenoate. EC 3.1.1.5; BiGG LPLIPAL1A161pp; also called Lysophospholipase L1 (2-acylglycerophosphotidate, n-C16:1)
Lysophospholipase L1 (2-acylglycerophosphotidate, n-C18:0) (periplasm) (rxn08801): H2O + 1-octadecanoyl-sn-glycerol 3-phosphate => H+ + Glycerol-3-phosphate + ocdca. EC 3.1.1.5; dG'0 -7.2 +/- 0.6 kcal/mol (eQuilibrator); BiGG LPLIPAL1A180pp; also called Lysophospholipase L1 (2-acylglycerophosphotidate, n-C18:0)
Lysophospholipase L1 (2-acylglycerophosphotidate, n-C18:1) (periplasm) (rxn08802): H2O + 1-octadec-11-enoyl-sn-glycerol 3-phosphate <=> 2 H+ + Glycerol-3-phosphate + octadecenoate. EC 3.1.1.5; BiGG LPLIPAL1A181pp; also called Lysophospholipase L1 (2-acylglycerophosphotidate, n-C18:1)
Lysophospholipase L1 (2-acylglycerophosphoethanolamine, n-C12:0) (periplasm) (rxn08803): H2O + 1-Acyl-sn-glycero-3-phosphoethanolamine dodecanoyl <=> H+ + Glycerophosphoethanolamine + ddca. EC 3.1.1.5; BiGG LPLIPAL1E120pp; also called Lysophospholipase L1 (2-acylglycerophosphoethanolamine, n-C12:0)
Lysophospholipase L1 (2-acylglycerophosphoethanolamine, n-C14:0) (periplasm) (rxn08804): H2O + 1-Acyl-sn-glycero-3-phosphoethanolamine tetradecanoyl <=> H+ + Glycerophosphoethanolamine + Myristic acid. EC 3.1.1.5; BiGG LPLIPAL1E140pp; also called Lysophospholipase L1 (2-acylglycerophosphoethanolamine, n-C14:0)
Lysophospholipase L1 (2-acylglycerophosphoethanolamine, n-C14:1) (periplasm) (rxn08805): H2O + 1-Acyl-sn-glycero-3-phosphoethanolamine tetradec-7-enoyl <=> H+ + Glycerophosphoethanolamine + tetradecenoate. EC 3.1.1.5; BiGG LPLIPAL1E141pp; also called Lysophospholipase L1 (2-acylglycerophosphoethanolamine, n-C14:1)
Lysophospholipase L1 (2-acylglycerophosphoethanolamine, n-C16:0) (periplasm) (rxn08806): H2O + 1-Acyl-sn-glycero-3-phosphoethanolamine hexadecanoyl <=> H+ + Palmitate + Glycerophosphoethanolamine. EC 3.1.1.5; BiGG LPLIPAL1E160pp; also called Lysophospholipase L1 (2-acylglycerophosphoethanolamine, n-C16:0)
Lysophospholipase L1 (2-acylglycerophosphoethanolamine, n-C16:1) (periplasm) (rxn08807): H2O + 1-Acyl-sn-glycero-3-phosphoethanolamine hexadec-9-enoyl <=> H+ + Glycerophosphoethanolamine + hexadecenoate. EC 3.1.1.5; BiGG LPLIPAL1E161pp; also called Lysophospholipase L1 (2-acylglycerophosphoethanolamine, n-C16:1)
Lysophospholipase L1 (2-acylglycerophosphoethanolamine, n-C18:0) (periplasm) (rxn08808): H2O + H+ + L-2-Lysophosphatidylethanolamine <=> Glycerophosphoethanolamine + ocdca. EC 3.1.1.5; BiGG LPLIPAL1E180pp; also called Lysophospholipase L1 (2-acylglycerophosphoethanolamine, n-C18:0); lysophospholipase (18:0); not balanced as written (MI:C:17/H:33/R:-1|CI:-2)
Lysophospholipase L1 (2-acylglycerophosphoethanolamine, n-C18:1) (periplasm) (rxn08809): H2O + L-2-Lysophosphatidylethanolamine <=> H+ + Glycerophosphoethanolamine + octadecenoate. EC 3.1.1.5; BiGG LPLIPAL1E181pp; also called Lysophospholipase L1 (2-acylglycerophosphoethanolamine, n-C18:1); not balanced as written (MI:C:17/H:33/R:-1)
Lysophospholipase L1 (2-acylglycerophosphoglycerol, n-C12:0) (periplasm) (rxn08810): H2O + 1-Acyl-sn-glycero-3-phosphoglycerol dodecanoyl <=> H+ + ddca + Glycerophosphoglycerol. EC 3.1.1.5; BiGG LPLIPAL1G120pp; also called Lysophospholipase L1 (2-acylglycerophosphoglycerol, n-C12:0)
Lysophospholipase L1 (2-acylglycerophosphoglycerol, n-C14:0) (periplasm) (rxn08811): H2O + 1-Acyl-sn-glycero-3-phosphoglycerol tetradecanoyl <=> H+ + Glycerophosphoglycerol + Myristic acid. EC 3.1.1.5; BiGG LPLIPAL1G140pp; also called Lysophospholipase L1 (2-acylglycerophosphoglycerol, n-C14:0)
Lysophospholipase L1 (2-acylglycerophosphoglycerol, n-C14:1) (periplasm) (rxn08812): H2O + 1-Acyl-sn-glycero-3-phosphoglycerol tetradec-7-enoyl <=> H+ + Glycerophosphoglycerol + tetradecenoate. EC 3.1.1.5; BiGG LPLIPAL1G141pp; also called Lysophospholipase L1 (2-acylglycerophosphoglycerol, n-C14:1)
Lysophospholipase L1 (2-acylglycerophosphoglycerol, n-C16:0) (periplasm) (rxn08813): H2O + 1-Acyl-sn-glycero-3-phosphoglycerol hexadecanoyl <=> H+ + Palmitate + Glycerophosphoglycerol. EC 3.1.1.5; BiGG LPLIPAL1G160pp; also called Lysophospholipase L1 (2-acylglycerophosphoglycerol, n-C16:0)
Lysophospholipase L1 (2-acylglycerophosphoglycerol, n-C16:1) (periplasm) (rxn08814): H2O + 1-Acyl-sn-glycero-3-phosphoglycerol hexadec-9-enoyl <=> H+ + Glycerophosphoglycerol + hexadecenoate. EC 3.1.1.5; BiGG LPLIPAL1G161pp; also called Lysophospholipase L1 (2-acylglycerophosphoglycerol, n-C16:1)
Lysophospholipase L1 (2-acylglycerophosphoglycerol, n-C18:0) (periplasm) (rxn08815): H2O + 1-Acyl-sn-glycero-3-phosphoglycerol octadecanoyl <=> H+ + ocdca + Glycerophosphoglycerol. EC 3.1.1.5; BiGG LPLIPAL1G180pp; also called Lysophospholipase L1 (2-acylglycerophosphoglycerol, n-C18:0)
Lysophospholipase L1 (2-acylglycerophosphoglycerol, n-C18:1) (periplasm) (rxn08816): H2O + 1-Acyl-sn-glycero-3-phosphoglycerol octadec-11-enoyl <=> H+ + Glycerophosphoglycerol + octadecenoate. EC 3.1.1.5; BiGG LPLIPAL1G181pp; also called Lysophospholipase L1 (2-acylglycerophosphoglycerol, n-C18:1)
Lysophospholipase L2 (2-acylglycerophosphotidate, n-C12:0) (rxn08817): H2O + 2-dodecanoyl-sn-glycerol 3-phosphate <=> 2 H+ + Glycerol-3-phosphate + ddca. EC 3.1.1.5; BiGG LPLIPAL2A120
Lysophospholipase L2 (2-acylglycerophosphotidate, n-C14:0) (rxn08818): H2O + 2-tetradecanoyl-sn-glycerol 3-phosphate <=> 2 H+ + Glycerol-3-phosphate + Myristic acid. EC 3.1.1.5; BiGG LPLIPAL2A140
Lysophospholipase L2 (2-acylglycerophosphotidate, n-C14:1) (rxn08819): H2O + 2-tetradec-7-enoyl-sn-glycerol 3-phosphate <=> 2 H+ + Glycerol-3-phosphate + tetradecenoate. EC 3.1.1.5; BiGG LPLIPAL2A141
Lysophospholipase L2 (2-acylglycerophosphotidate, n-C16:0) (rxn08820): H2O + 2-hexadecanoyl-sn-glycerol 3-phosphate <=> 2 H+ + Glycerol-3-phosphate + Palmitate. EC 3.1.1.5; BiGG LPLIPAL2A160
Lysophospholipase L2 (2-acylglycerophosphotidate, n-C16:1) (rxn08821): H2O + 2-hexadec-9-enoyl-sn-glycerol 3-phosphate <=> 2 H+ + Glycerol-3-phosphate + hexadecenoate. EC 3.1.1.5; BiGG LPLIPAL2A161
Lysophospholipase L2 (2-acylglycerophosphotidate, n-C18:0) (rxn08822): H2O + 2-octadecanoyl-sn-glycerol 3-phosphate <=> 2 H+ + Glycerol-3-phosphate + ocdca. EC 3.1.1.5; BiGG LPLIPAL2A180
Lysophospholipase L2 (2-acylglycerophosphotidate, n-C18:1) (rxn08823): H2O + 2-octadec-11-enoyl-sn-glycerol 3-phosphate <=> 2 H+ + Glycerol-3-phosphate + octadecenoate. EC 3.1.1.5; BiGG LPLIPAL2A181
Lysophospholipase L2 (2-acylglycerophosphoethanolamine, n-C12:0) (rxn08838): H2O + 2-Acyl-sn-glycero-3-phosphoethanolamine dodecanoyl <=> H+ + Glycerophosphoethanolamine + ddca. EC 3.1.1.5; BiGG LPLIPAL2E120
Lysophospholipase L2 (2-acylglycerophosphoethanolamine, n-C14:0) (rxn08839): H2O + 2-Acyl-sn-glycero-3-phosphoethanolamine tetradecanoyl <=> H+ + Glycerophosphoethanolamine + Myristic acid. EC 3.1.1.5; BiGG LPLIPAL2E140
Lysophospholipase L2 (2-acylglycerophosphoethanolamine, n-C14:1) (rxn08840): H2O + 2-Acyl-sn-glycero-3-phosphoethanolamine tetradec-7-enoyl <=> H+ + Glycerophosphoethanolamine + tetradecenoate. EC 3.1.1.5; BiGG LPLIPAL2E141
Lysophospholipase L2 (2-acylglycerophosphoethanolamine, n-C16:0) (rxn08841): H2O + 2-Acyl-sn-glycero-3-phosphoethanolamine (n-C16:0) <=> H+ + Palmitate + Glycerophosphoethanolamine. EC 3.1.1.5; BiGG LPLIPAL2E160
Lysophospholipase L2 (2-acylglycerophosphoethanolamine, n-C16:1) (rxn08842): H2O + 2-Acyl-sn-glycero-3-phosphoethanolamine hexadec-9-enoyl <=> H+ + Glycerophosphoethanolamine + hexadecenoate. EC 3.1.1.5; BiGG LPLIPAL2E161
Lysophospholipase L2 (2-acylglycerophosphoethanolamine, n-C18:0) (rxn08843): H2O + 2-Acyl-sn-glycero-3-phosphoethanolamine (n-C18:0) <=> H+ + Glycerophosphoethanolamine + ocdca. EC 3.1.1.5; BiGG LPLIPAL2E180
Lysophospholipase L2 (2-acylglycerophosphoethanolamine, n-C18:1) (rxn08844): H2O + 2-Acyl-sn-glycero-3-phosphoethanolamine octadec-11-enoyl <=> H+ + Glycerophosphoethanolamine + octadecenoate. EC 3.1.1.5; BiGG LPLIPAL2E181
Lysophospholipase L2 (2-acylglycerophosphoglycerol, n-C12:0) (rxn08845): H2O + 2-Acyl-sn-glycero-3-phosphoglycerol dodecanoyl <=> H+ + ddca + Glycerophosphoglycerol. EC 3.1.1.5; BiGG LPLIPAL2G120
Lysophospholipase L2 (2-acylglycerophosphoglycerol, n-C14:0) (rxn08846): H2O + 2-Acyl-sn-glycero-3-phosphoglycerol tetradecanoyl <=> H+ + Glycerophosphoglycerol + Myristic acid. EC 3.1.1.5; BiGG LPLIPAL2G140
Lysophospholipase L2 (2-acylglycerophosphoglycerol, n-C14:1) (rxn08847): H2O + 2-Acyl-sn-glycero-3-phosphoglycerol tetradec-7-enoyl <=> H+ + Glycerophosphoglycerol + tetradecenoate. EC 3.1.1.5; BiGG LPLIPAL2G141
Lysophospholipase L2 (2-acylglycerophosphoglycerol, n-C16:0) (rxn08848): H2O + 2-Acyl-sn-glycero-3-phosphoglycerol hexadecanoyl <=> H+ + Palmitate + Glycerophosphoglycerol. EC 3.1.1.5; BiGG LPLIPAL2G160
Lysophospholipase L2 (2-acylglycerophosphoglycerol, n-C16:1) (rxn08849): H2O + 2-Acyl-sn-glycero-3-phosphoglycerol hexadec-9-enoyl <=> H+ + Glycerophosphoglycerol + hexadecenoate. EC 3.1.1.5; BiGG LPLIPAL2G161
Lysophospholipase L2 (2-acylglycerophosphoglycerol, n-C18:0) (rxn08850): H2O + 2-Acyl-sn-glycero-3-phosphoglycerol octadecanoyl <=> H+ + ocdca + Glycerophosphoglycerol. EC 3.1.1.5; BiGG LPLIPAL2G180
Lysophospholipase L2 (2-acylglycerophosphoglycerol, n-C18:1) (rxn08851): H2O + 2-Acyl-sn-glycero-3-phosphoglycerol octadec-11-enoyl <=> H+ + Glycerophosphoglycerol + octadecenoate. EC 3.1.1.5; BiGG LPLIPAL2G181
2-Acyl-sn-glycero-3-phosphocholine acylhydrolase (rxn15365): H2O + 3-Lysolecithin <=> Glycerophosphocholine + Fatty acid. EC 3.1.1.5; KEGG R02747
2-lysophosphatidylcholine acylhydrolase (rxn15666): H2O + 2-Lysolecithin <=> Carboxylic acid + Glycerophosphocholine. EC 3.1.1.5; KEGG R02746, R07291; also called 1-Acyl-sn-glycero-3-phosphocholine acylhydrolase; obsolete duplicate of rxn01983
lysophopholipase L2 (rxn20063): H2O + 2-Acylglycero-Phosphocholines <=> Glycerophosphocholine + Carboxylates. EC 3.1.1.5; MetaCyc LYSOPHOSPHOLIPASE-RXN, RXN-16225; also called 2-lysophosphatidylcholine acylhydrolase; LECITHINASE B; LYSOLECITHINASE; NTE
lysophopholipase L2 (rxn20064): H2O + 2-Acylglycero-Phosphocholines <=> Glycerophosphocholine + Carboxylates. EC 3.1.1.5; MetaCyc LYSOPHOSPHOLIPASE-RXN, RXN-16225; also called 2-lysophosphatidylcholine acylhydrolase; LECITHINASE B; LYSOLECITHINASE; NTE; obsolete duplicate of rxn20063, rxn27974, rxn38170
LECITHINASE B (rxn27974): H2O + 2-Acylglycero-Phosphocholines <=> Glycerophosphocholine + Carboxylates. EC 3.1.1.5; MetaCyc LYSOPHOSPHOLIPASE-RXN, RXN-16225; also called 2-lysophosphatidylcholine acylhydrolase; LYSOLECITHINASE; NTE; NTE-LysoPLA; obsolete duplicate of rxn20063, rxn20064, rxn38170
lysophospholipase (18:0) (rxn35165): H2O + H+ + L-2-Lysophosphatidylethanolamine <=> Glycerophosphoethanolamine + ocdca. EC 3.1.1.5; BiGG LPLIPAL1E180pp; also called Lysophospholipase L1 (2-acylglycerophosphoethanolamine, n-C18:0); not balanced as written (MI:C:17/H:33/R:-1|CI:-2); obsolete duplicate of rxn08808
lysophopholipase L2 (rxn36755): H2O + 1-(9Z,12Z-octadecadienoyl)-sn-glycero-3-phosphocholine => H+ + Glycerophosphocholine + Linoleate. EC 3.1.1.5; dG'0 -5.4 +/- 0.7 kcal/mol (eQuilibrator); MetaCyc LYSOPHOSPHOLIPASE-RXN; also called 2-lysophosphatidylcholine acylhydrolase; NTE; NTE-LysoPLA; NTE-lysophospholipase
lysophopholipase L2 (rxn36756): H2O + 1-(9Z,12Z-octadecadienoyl)-sn-glycero-3-phosphocholine => H+ + Glycerophosphocholine + Linoleate. EC 3.1.1.5; dG'0 -5.4 +/- 0.7 kcal/mol (eQuilibrator); MetaCyc LYSOPHOSPHOLIPASE-RXN; also called 2-lysophosphatidylcholine acylhydrolase; NTE; NTE-LysoPLA; NTE-lysophospholipase; obsolete duplicate of rxn36755
LYSOPHOSPHOLIPASE-RXN.d (rxn38170): H2O + 2-Acylglycero-Phosphocholines <=> Glycerophosphocholine + Carboxylates. EC 3.1.1.5; MetaCyc LYSOPHOSPHOLIPASE-RXN, RXN-16225; also called 2-lysophosphatidylcholine acylhydrolase; LECITHINASE B; LYSOLECITHINASE; NTE; obsolete duplicate of rxn20063, rxn20064, rxn27974
unnamed reaction (rxn43912): H2O + 1-(9Z-octadecenoyl)-sn-glycero-3-phosphoethanolamine => H+ + Oleate + Glycerophosphoethanolamine. EC 3.1.1.5; dG'0 -5.7 +/- 0.6 kcal/mol (eQuilibrator); MetaCyc RXN-15035; Rhea 40895, 40896, 40897, 40898
Acetic-ester acetylhydrolase (rxn05876): H2O + Acetic ester <=> Acetate + Alcohol + H+. EC 3.1.1.6; KEGG R00628; Rhea 12957, 12958, 12959, 12960
acetic ester hydrolase (rxn19032): H2O + Acetic-Esters <=> Acetate + H+ + Alcohols. EC 3.1.1.6; MetaCyc ACETYLESTERASE-RXN; also called C-esterase (in animal tissues); Citrus acetylesterase; acetic-ester acetylhydrolase; acetylesterase
13-[O(2')-beta-D-glucopyranosyl-beta-D-glucopyranosyloxy]docosanoate O(6'')-acetate-esterase (rxn19483): H2O + 13-[O(2')-beta-D-glucopyranosyl-beta-D-glucopyranosyloxy]docosanoate O(6'')-acetate => Acetate + H+ + 13-Sophorosyloxydocosanoic acid. EC 3.1.1.6; dG'0 -7.3 +/- 0.6 kcal/mol (eQuilibrator); MetaCyc DIGLUCOACETYL-DOCOSANOATE-HYDROLYSIS-RXN
13-sophorosyloxydocosanoate 6',6''-diacetate-esterase (rxn19484): H2O + 13-[O(2')-beta-D-glucopyranosyl-beta-D-glucopyranosyloxy]docosanoate O(6'),O(6'')-diacetate => Acetate + H+ + 13-[O(2')-beta-D-glucopyranosyl-beta-D-glucopyranosyloxy]docosanoate O(6'')-acetate. EC 3.1.1.6; dG'0 -7.3 +/- 0.6 kcal/mol (eQuilibrator); MetaCyc DIGLUCODIACETYL-DOCOSANOATE-LYSIS-RXN
unnamed reaction (rxn42050): H2O + acetyl (11Z)-octadec-11-enoate => Acetate + H+ + (11Z)-octadec-11-en-1-ol. EC 3.1.1.6; dG'0 -7.3 +/- 0.6 kcal/mol (eQuilibrator); MetaCyc RXN-19416
Acetylcholine aectylhydrolase (rxn00754): H2O + Acetylcholine => Acetate + H+ + Choline. EC 3.1.1.7, 3.1.1.8; dG'0 -3.7 +/- 0.5 kcal/mol (openTECR); KEGG R01026; MetaCyc ACETYLCHOLINESTERASE-RXN; Rhea 17561, 17562, 17563, 17564; also called AcCholE; acetyl.beta-methylcholinesterase; acetylcholine acetylhydrolase; acetylcholine hydrolase
Acylcholine acylhydrolase (rxn00757): H2O + Acylcholine <=> Carboxylic acid + Choline. EC 3.1.1.8; KEGG R01029
propionylcholinesterase (rxn19303): H2O + Acylcholines <=> Choline + Carboxylates. EC 3.1.1.8; MetaCyc CHOLINESTERASE-RXN; also called BtChoEase; acylcholine acylhydrolase; anticholineesterase; benzoylcholinesterase
Atropine acylhydrolase (rxn02542): H2O + Atropine => H+ + Tropine + Tropate. EC 3.1.1.10; dG'0 -7.2 +/- 0.6 kcal/mol (eQuilibrator); KEGG R03563; MetaCyc TROPINESTERASE-RXN; Rhea 23304, 23305, 23306, 23307; also called atropinase; atropine esterase; tropine esterase; tropinesterase
Pectin pectylhydrolase (rxn06158): H2O [inside] + Pectin [inside] <=> Methanol [outside] + Pectate [outside]. EC 3.1.1.11; not balanced as written (MI:C:-7/H:-9/O:-5/R:-2|CI:-1)
rxn07089 (rxn07089): Methanol => H2O. EC 3.1.1.11; dG'0 -14.8 +/- 1.0 kcal/mol (Group contribution); not balanced as written (MI:C:1/H:2)
Pectin pectylhydrolase (rxn15321): H2O + Pectin <=> Methanol + Pectate. EC 3.1.1.11; KEGG R02362, R06250; not balanced as written (MI:C:-7/H:-9/O:-5/R:-2|CI:-1)
pectase (rxn20505): H2O + Pectin <=> Methanol + PECTATE. EC 3.1.1.11; MetaCyc PECTINESTERASE-RXN, RXN-19782; also called pectin demethoxylase; pectin methoxylase; pectin methyl esterase; pectin methylesterase; not balanced as written (MI:C:-2/H:-7|CI:-3)
RXN-2102.c (rxn23769): H2O + Methylesterified-homogalacturonan <=> H+ + Methanol + 1-4-alpha-D-galacturonosyl. EC 3.1.1.11; MetaCyc RXN-2102
PECTINESTERASE-RXN.e (rxn38245): H2O + Pectin <=> Methanol + PECTATE. EC 3.1.1.11; MetaCyc PECTINESTERASE-RXN, RXN-19782; also called pectase; pectin demethoxylase; pectin methoxylase; pectin methyl esterase; not balanced as written (MI:C:-2/H:-7|CI:-3); obsolete duplicate of rxn20505, rxn38246, rxn38247
PECTINESTERASE-RXN.n (rxn38246): H2O + Pectin <=> Methanol + PECTATE. EC 3.1.1.11; MetaCyc PECTINESTERASE-RXN, RXN-19782; also called pectase; pectin demethoxylase; pectin methoxylase; pectin methyl esterase; not balanced as written (MI:C:-2/H:-7|CI:-3); obsolete duplicate of rxn20505, rxn38245, rxn38247
PECTINESTERASE-RXN.w (rxn38247): H2O + Pectin <=> Methanol + PECTATE. EC 3.1.1.11; MetaCyc PECTINESTERASE-RXN, RXN-19782; also called pectase; pectin demethoxylase; pectin methoxylase; pectin methyl esterase; not balanced as written (MI:C:-2/H:-7|CI:-3); obsolete duplicate of rxn20505, rxn38245, rxn38246
RXN-2102.e (rxn38365): H2O + Methylesterified-homogalacturonan <=> H+ + Methanol + 1-4-alpha-D-galacturonosyl. EC 3.1.1.11; MetaCyc RXN-2102; obsolete duplicate of rxn23769, rxn38366, rxn38367
RXN-2102.n (rxn38366): H2O + Methylesterified-homogalacturonan <=> H+ + Methanol + 1-4-alpha-D-galacturonosyl. EC 3.1.1.11; MetaCyc RXN-2102; obsolete duplicate of rxn23769, rxn38365, rxn38367
RXN-2102.w (rxn38367): H2O + Methylesterified-homogalacturonan <=> H+ + Methanol + 1-4-alpha-D-galacturonosyl. EC 3.1.1.11; MetaCyc RXN-2102; obsolete duplicate of rxn23769, rxn38365, rxn38366
unnamed reaction (rxn44061): H2O + Pectin <=> H+ + Methanol + 1-4-alpha-D-galacturonosyl. EC 3.1.1.11; MetaCyc RXN-2102; not balanced as written (MI:C:-2/H:-6|CI:-2)
cholesterol ester acylhydrolase (rxn01066): H2O + Cholesterol ester <=> Carboxylic acid + Cholesterol. EC 3.1.1.13; KEGG R01462; Rhea 36403, 36404, 36405, 36406
Steryl-ester acylhydrolase (rxn06099): H2O + Steryl ester <=> Carboxylic acid + Sterol. EC 3.1.1.13; KEGG R02115
Steryl-ester acylhydrolase (rxn15303): H2O + Steryl ester <=> 3beta-Hydroxysterol + Fatty acid. EC 3.1.1.13; KEGG R02115
sterol esterase (rxn27219): H2O + Steryl-Esters <=> Fatty-Acids + Sterols. EC 3.1.1.13; MetaCyc STEROL-ESTERASE-RXN; also called acylcholesterol lipase; cholesterase; cholesterol ester hydrolase; cholesterol esterase
lanosterol esterase (rxn42974): H2O + lanosta-8,24-dien-3beta-yl (9Z)-octadec-9-enoate => H+ + Oleate + Lanosterol. EC 3.1.1.13; dG'0 -7.2 +/- 0.6 kcal/mol (eQuilibrator); MetaCyc RXN-15133
chlorophyll chlorophyllidohydrolase (rxn03895): H2O + Chlorophyll a <=> 2 H+ + Phytol + Chlorophyllide. EC 3.1.1.14; KEGG R05618; MetaCyc RXN-7738
chlorophyll chlorophyllidohydrolase (rxn15938): H2O + Chlorophyll b <=> H+ + Phytol + Chlorophyllide b. EC 3.1.1.14; KEGG R09068
chlorophyll chlorophyllidohydrolase (rxn19302): H2O + Chlorophyll <=> Phytol + Chlorophyllide. EC 3.1.1.14; MetaCyc CHLOROPHYLLASE-RXN; also called CLH; Chlase; chlorophyllase; not balanced as written (MI:C:1/H:2/R:-1|CI:-1)
RXN-12686.c (rxn23102): H2O + H+ + phaeophytin b <=> Phytol + pheide b. EC 3.1.1.14; MetaCyc RXN-12686; not balanced as written (CI:-2)
RXN-12686.d (rxn23103): H2O + H+ + phaeophytin b <=> Phytol + pheide b. EC 3.1.1.14; MetaCyc RXN-12686; not balanced as written (CI:-2); obsolete duplicate of rxn23102
RXN-7738.d (rxn24415): H2O + Chlorophyll a <=> 2 H+ + Phytol + Chlorophyllide. EC 3.1.1.14; KEGG R05618; MetaCyc RXN-7738; also called chlorophyll chlorophyllidohydrolase; obsolete duplicate of rxn03895, rxn30925
RXN-8357.c (rxn24852): H2O + Pheophytins <=> H+ + Phytol + Pheophorbide a. EC 3.1.1.14; dG'0 3.5 +/- 2.1 kcal/mol (dGPredictor); MetaCyc RXN-8357
RXN-8357.d (rxn24853): H2O + Pheophytins <=> H+ + Phytol + Pheophorbide a. EC 3.1.1.14; dG'0 3.5 +/- 2.1 kcal/mol (dGPredictor); MetaCyc RXN-8357; obsolete duplicate of rxn24852
Chlorophyllase (rxn27764): H2O + Chlorophyll <=> Phytol + chlorophyllide. EC 3.1.1.14; not balanced as written (MI:C:1/H:3/R:-1)
RXN-7738 (rxn30925): H2O + Chlorophyll a => 2 H+ + Phytol + Chlorophyllide. EC 3.1.1.14; KEGG R05618; MetaCyc RXN-7738; also called chlorophyll chlorophyllidohydrolase; obsolete duplicate of rxn03895, rxn24415
chlorophyll-a magnesium-lyase (pheophytin-a-forming) (rxn31782): Chlorophyll a <=> Pheophytins. EC 3.1.1.14; not balanced as written (MI:H:1/Mg:-1|CI:-1)
L-Arabinono-1,4-lactone lactonohydrolase (rxn01830): H2O + L-Arabinono-1,4-lactone => H+ + L-Arabinonate. EC 3.1.1.15; dG'0 -5.9 +/- 0.6 kcal/mol (eQuilibrator); KEGG R02526; MetaCyc L-ARABINONOLACTONASE-RXN; Rhea 16217, 16218, 16219, 16220; also called L-arabinonolactonase
D-Glucono-1,5-lactone lactonohydrolase (rxn01107): H2O + Gluconolactone => H+ + GLCN. EC 3.1.1.17; dG'0 -8.0 +/- 1.7 kcal/mol (dGPredictor); KEGG R01519; MetaCyc GLUCONOLACT-RXN; Rhea 10440, 10441, 10442, 10443; also called aldonolactonase; glucono-delta-lactonase; gluconolactonase; gulonolactonase
L-Arabinono-1,5-lactone lactonohydrolase (rxn01829): H2O + L-Arabinono-1,5-lactone => H+ + L-Arabinonate. EC 3.1.1.17; dG'0 -4.5 +/- 0.6 kcal/mol (eQuilibrator)
L-Gulono-1,4-lactone lactonohydrolase (rxn02100): H2O + L-Gulonolactone => H+ + Gulonate. EC 3.1.1.17, 3.1.1.25; dG'0 -5.9 +/- 0.6 kcal/mol (eQuilibrator); KEGG R02933; MetaCyc RXN-8783; Rhea 42516, 42517, 42518, 42519
L-Dehydroascorbate lactonohydrolase (rxn03275): H2O + Dehydroascorbate <=> H+ + 2,3-Dioxo-L-gulonate. EC 3.1.1.17; KEGG R04785; MetaCyc RXN-21400
L-Gulono-1,4-lactone lactonohydrolase (rxn32924): H2O + L-Gulonolactone => H+ + Gulonate. EC 3.1.1.17, 3.1.1.25; dG'0 -5.9 +/- 0.6 kcal/mol (eQuilibrator); KEGG R02933; MetaCyc RXN-8783; Rhea 42516, 42517, 42518, 42519; obsolete duplicate of rxn02100
D-Glucuronolactone lactonohydrolase (rxn01081): H2O + Glucurone => H+ + Glucuronate. EC 3.1.1.19; dG'0 -7.9 +/- 0.7 kcal/mol (eQuilibrator); KEGG R01483; MetaCyc RXN-14202; Rhea 30767, 30768, 30769, 30770
D-Glucurono-6,2-lactone lactonohydrolase (rxn01082): H2O + D-Glucurono-6,2-lactone => H+ + Glucuronate. EC 3.1.1.19; dG'0 -6.2 +/- 0.7 kcal/mol (eQuilibrator); KEGG R01484; MetaCyc URONOLACTONASE-RXN; Rhea 13337, 13338, 13339, 13340
D-Glucuronolactone lactonohydrolase (rxn15214): H2O + Glucurone => H+ + beta-D-Glucuronic acid. EC 3.1.1.19; dG'0 -8.0 +/- 0.6 kcal/mol (eQuilibrator); KEGG R01483
D-Glucurono-6,2-lactone lactonohydrolase (rxn15215): H2O + D-Glucurono-6,2-lactone => H+ + beta-D-Glucuronic acid. EC 3.1.1.19; dG'0 -6.4 +/- 0.6 kcal/mol (eQuilibrator); KEGG R01484; MetaCyc URONOLACTONASE-RXN; also called glucuronolactonase; uronolactonase